A compound

## Properties
* Formula: C3H6O
* Exact mass: 58.0419
* Mol weight: 58.08

## Reactions
* Propylene + NADH + H+ + Oxygen <=> this compound + NAD+ + H2O (R05729, EC 1.14.13.69)
* (R)-2-Hydroxypropyl-CoM <=> this compound + Coenzyme M (R05761, EC 4.4.1.23)

Name of this compound: (2R)-1,2-Epoxypropane
KEGG compound C11506

## Cross-references
* CAS: 15448-47-2
* PubChem: 13676
* ChEBI: 28985
* NIKKAJI: J471.948D
